Archaeosine-tRNA biosynthesis in Methanococcus aeolicus (strain ATCC BAA-1280 / DSM 17508 / OCM 812 / Nankai-3)

Class: tRNA modification

Member: tRNA-guanine(15) transglycosylase, gene tgtA (Maeo_0878), UniProt A6UVD8, EC 2.4.2.48
  guanosine(15) in tRNA + 7-cyano-7-carbaguanine = 7-cyano-7-carbaguanosine(15) in tRNA + guanine [RHEA:43164]
  Cofactors: Zn(2+)
  Evidence for the pathway: by sequence model
